# ENHO
Organism: Homo sapiens
Protein name: Adropin

Receptors in cell-cell communication lists:
- GPR19 (Probable G protein-coupled receptor 19): listed by CellChatDB (via LIANA), CellChatDB v2, CellPhoneDB (via LIANA), Cellinker (via LIANA), ConnectomeDB2025, LIANA consensus, NicheNet v2, connectomeDB2020; ENHO signalling; secreted signaling; secreted ligand; inferred from the human pair; PMID 28476646